Text mining of the figure suggests these Homo sapiens genes: NOS2, RELB, REL, NFKB2, RELA, NFKB1, NFKBIA

Caption: FC increased ROS generation, which in turn caused IκBα phosphorylation, subsequently increased NFκB (p65) nuclear translocation and binding onto the NOS2 promoter, and finally increased the levels of NOS2 mRNA and protein.
Paper: Ferrous Citrate Up-Regulates the NOS2 through Nuclear Translocation of NFκB Induced by Free Radicals Generation in Mouse Cerebral Endothelial Cells. Li-Ching Chen, et al. PLoS One. 2012;7(9):e46239. PMC3460898, F6
Pathway figure: Ferrous Citrate Up-Regulates the NOS2 through Nuclear Translocation of NFKB Induced by Free Radicals Generation in Mouse Cerebral Endothelial Cells
